Pathway figure: Metabolic pathway map of starch and sucrose metabolism displaying genes and enzymes of interest annotated in the genome of G
Paper: Functional Characterization, Genome Assembly, and Annotation of Geobacillus sp. G4 Isolated from a Geothermal Field in Tacna, Peru. Alonso R. Poma Ticona, et al. Microorganisms. 2025 Jun;13(6). PMC12196064, F8

Caption: Metabolic pathway map of starch and sucrose metabolism displaying genes and enzymes of interest annotated in the genome of G. thermoleovorans G4. Annotations were performed using the KEGG Mapper tool (www.genome.jp/kegg/mapper, accessed on 20 November 2024), identifying key enzymes involved in the metabolism of sugars and complex carbohydrates
